The Putative Transporter (YhgE) Family (TC 9.B.65)

Transporter Classification Database family. Class 9: Incompletely Characterized Transport Systems; subclass 9.B: Putative transport proteins.

E. coli YhgE is a putative transporter of 574 aas with 11 putative TMSs and a C-terminal hydrophilic domain of nearly 200 residues. It belongs to the DUF4153 family. Homologues are of about 410-620 residues in length, and are from bacteria. None is functionally characterized. One of these proteins is 1825 aas long with 16 TMSs in a 4 + 4 + 4 + 4 TMS arrangement. Some members of this family are called pentapeptide repeat-containing proteins (PPRPs), but this motif is characteristic of a hydrophilic domain and seems not to be characteristic of all members of the family.